Organism: Homo sapiens

Regulation collected from pathway and interaction resources:
1. FOXP3 (Forkhead box protein P3) regulates transcription of [this gene product] [HTRIdb; PMID 20554955]

Intercellular roles and location: intracellular

Target: DEPDC1B
Identifier: Q8WUY9
Protein name: DEP domain-containing protein 1B